Complex: Amyloid-beta protein 42 complex
Organism: Homo sapiens
Complex Portal accession: CPX-1070
Also called: beta-amyloid protein 42 homodimer; beta-amyloid protein 42 complex; beta-amyloid-42 complex; beta amyloid protein 42 complex; amyloid-beta-42 complex; amyloid beta protein 42 complex; amyloid-beta protein 42 homodimer; amyloid-beta-42 homodimer; amyloid beta protein 42 homodimer; beta-amyloid-42 homodimer; beta amyloid protein 42 homodimer; Abeta protein 42 complex
Assembly: Homodimer

Protein complex involved in modulation of signaling and synaptic function in the brain, predominantly in the cerebral cortex and hippocampus. May have a role in depressing synaptic activity thus preventing excitotoxicity. Influences synaptic plasticity through various receptors, including NMDAR, mGluR and alpha7 nicotinic acetylcholine receptors (CPX-236). Mediates dendritic spine loss leading to decreased synapse density, inhibition of long-term potentiation (LTP), enhancement of long-term depression (LTD), excessive calcium influx and mitochondrial impairment. May affect metal ion homeostasis by celating synaptic copper, zinc or iron ions. Oligomers of protein 42 only may have positive neurogenetic effects by activating synaptic protein kinases. Mostly found in the extracellular space with a small proportion occurring as membrane-bound species. Dimers and oligomers of soluble amyloid-beta peptides are the main pathogenic species linked to Alzheimer's disease. Insoluble fibrils and plaques form during the latter stages of the disease. Chaperones, such as alphaB-crystallins or clusterin (P10909), bind to misfolded oligomeric species and form long-lived complexes, thereby preventing both their further growth into fibrils and their dissociation into synaptotoxic dimers. Amyloid-beta peptide may act as transcription factor for its own precursor protein APP and its cleavage enzyme BACE1 (P56817) initiating a positive feedback mechanism that ultimately leads to amyloidogenesis and Alzheimer's disease.

Properties: Amyloid-beta protein 42 dimers are the smallest synaptotoxic species of the amyloid beta A4 protein and are inherently less thermodynamically stable than their oligomeric forms. Form anti-parallel beta-sheets.

Gene Ontology: negative regulation of Wnt signaling pathway (GO:0030178); extracellular space (GO:0005615); plasma membrane (GO:0005886); negative regulation of dendritic spine maintenance (GO:1902951); negative regulation of long-term synaptic potentiation (GO:1900272); positive regulation of long term synaptic depression (GO:1900454); amyloid-beta complex (GO:0106003); metal ion binding (GO:0046872)

Components:
1. APP processed chain (Amyloid-beta precursor protein, UniProt P05067-PRO_0000000092), 2 copies

Disease: Alzheimers disease [MONDO:0004975]: a progressive, neurodegenerative disease characterized by loss of function and death of nerve cells in several areas of the brain leading to loss of cognitive function such as memory and language, starting in late middle age or in old age. Marked histologically by the degeneration of brain neurons especially in the cerebral cortex and by the presence of neurofibrillary tangles and plaques containing beta-amyloid.
PDB structures: 8ff3, 8ff2, 8azs, 8ovk, 8ovm, 8azt, 8sej, 7u4p, 2lmq, 2nao, 8bg0, 7q4m, 2mxu, 7q4b, 8owj, 7f29, 6shs, 2mvx, 8bfz, 8owd, 8owe, 5oqv, 5kk3, 8ol2, 8ol3, 2lnq, 5aef, 6ti6, 6ti5, 8ol7, 7y8q, 8olo, 8bfb, 6ti7, 8bfa, 8ot4, 8ol5, 8ol6, 2lmp, 2lmo, 2lmn, 8ot1, 8ot3, 8olg, 8olq, 8oln, 6oc9, 2beg, 8eze, 8ezd, 6w0o, 8b9r, 8b9q, 6rhy
EMDB maps: EMD-29037, EMD-29036, EMD-15770, EMD-17218, EMD-17223, EMD-40416, EMD-15771, EMD-16023, EMD-13809, EMD-13800, EMD-31428, EMD-16022, EMD-17234, EMD-17235, EMD-16944, EMD-3851, EMD-10204, EMD-16953, EMD-3132, EMD-16019, EMD-16942, EMD-17168, EMD-16949, EMD-16018, EMD-17166, EMD-17167, EMD-16960, EMD-16957, EMD-16961, EMD-16959, EMD-28741, EMD-28740, EMD-21501
Evidence: physical interaction evidence used in manual assertion (ECO:0000353); intact:EBI-8870276
References: PMID 12610652, PMID 26719327, PMID 15190117, PMID 18568035, PMID 15447668, PMID 22584060, PMID 21949245, PMID 23907583, PMID 23106396, PMID 22820466, PMID 26898943, PMID 28197076, PMID 26351699